rorb, RAR-related orphan receptor B (Danio rerio)
=================================================

Lipid-related gene in the LIPID MAPS Proteome Database (LMP012134). Gene ID 567943. UniProt A3R3J9.

Synonyms: rzrb; nr1f2; sb:eu943
Similarity: Belongs to the nuclear hormone receptor family.
Similarity: Contains nuclear receptor DNA-binding domain.
GO function: ligand-activated sequence-specific DNA binding RNA polymerase II transcription factor activity (IEA); sequence-specific DNA binding (IEA); steroid hormone receptor activity (IEA); zinc ion binding (IEA)
GO component: nucleus (IEA)
Domains: Nuclear hormone receptor, ligand-binding; Nuclear hormone receptor, ligand-binding, core; ROR_rcpt; Steroid hormone receptor; Zinc finger, NHR/GATA-type; Zinc finger, nuclear hormone receptor-type